Organism: Drosophila melanogaster

Receptors in cell-cell communication lists:
[this ligand] (Fat-like cadherin-related tumor suppressor homolog): listed by FlyPhoneDB2; other; high rank; annotation

Ligand: kug
Protein name: Fat-like cadherin-related tumor suppressor homolog